L-threonine degradation via oxydo-reductase pathway in Mesorhizobium japonicum (strain LMG 29417 / CECT 9101 / MAFF 303099) (Mesorhizobium loti (strain MAFF 303099))

Class: Amino-acid degradation

Sub-pathway: glycine from L-threonine
Step 1 of 2: L-threonine 3-dehydrogenase, gene tdh (mlr8299), UniProt Q983J7, EC 1.1.1.103
  L-threonine + NAD(+) = (2S)-2-amino-3-oxobutanoate + NADH + H(+) [RHEA:13161]
  Cofactors: Zn(2+)
  Location: Cytoplasm
  Function: Catalyzes the NAD(+)-dependent oxidation of L-threonine to 2-amino-3-ketobutyrate.
  Evidence for the pathway: by sequence model
